Enzyme: CIPK23
Species: Arabidopsis thaliana
Database: iPTMnet
Note: the organism is that of the substrates

Substrates (phosphorylation sites) (3):
- CBL9 (calcineurin B-like protein 9): S201 (UniProt); PMID 21685179
- CBL1 (calcineurin B-like protein 1): S201 (UniProt); PMID 21685179
- NRT1.1 (nitrate transporter 1.1): T101 (UniProt); PMID 12606566
